Campesterol
KEGG compound C01789

Properties:
- Formula: C28H48O
- Exact mass: 400.3705
- Mol weight: 400.68

Reactions:
- Campesterol <=> Campest-4-en-3beta-ol (R07427)
- Campesterol + Oxygen + [Reduced NADPH---hemoprotein reductase] <=> 22alpha-Hydroxy-campesterol + [Oxidized NADPH---hemoprotein reductase] + H2O (R07445, EC 1.14.14.178, 1.14.13.-)
- 24-Methylenecholesterol + NADPH + H+ <=> Campesterol + NADP+ (R07493, EC 1.3.1.-)

Pathways:
- Steroid biosynthesis (map00100)
- Brassinosteroid biosynthesis (map00905)
- Biosynthesis of plant secondary metabolites (map01060)
- Biosynthesis of terpenoids and steroids (map01062)
- Biosynthesis of plant hormones (map01070)
- Metabolic pathways (map01100)
- Biosynthesis of secondary metabolites (map01110)

Modules:
- Castasterone biosynthesis, plants, campesterol => castasterone (M00371)
- Phytosterol biosynthesis, squalene 2,3-epoxide => campesterol/sitosterol (M00917)

Classification:
- Compounds with biological roles > Steroids > 28-Carbon atoms > Campestane derivatives
- Lipids > ST  Sterol lipids > ST01 Sterols > ST0103 Ergosterols and C24-methyl derivatives
- Phytochemical compounds > Terpenoids > Steroids > Ergostane

Cross-references:
- CAS: 474-62-4
- PubChem: 4917
- ChEBI: 28623
- LIPIDMAPS: LMST01030097
- KNApSAcK: C00003647
- J-GLOBAL: J5.962E
